Organism: Escherichia coli (strain K12)

Member: 3-phenylpropionate-dihydrodiol/cinnamic acid-dihydrodiol dehydrogenase, gene hcaB (b2541), UniProt P0CI31, EC 1.3.1.87
  3-(cis-5,6-dihydroxycyclohexa-1,3-dien-1-yl)propanoate + NAD(+) = 3-(2,3-dihydroxyphenyl)propanoate + NADH + H(+) [RHEA:25062] PMID:9603882
  (2E)-3-(cis-5,6-dihydroxycyclohexa-1,3-dien-1-yl)prop-2-enoate + NAD(+) = (2E)-3-(2,3-dihydroxyphenyl)prop-2-enoate + NADH + H(+) [RHEA:25066] PMID:9603882
  Function: Converts 3-phenylpropionate-dihydrodiol (PP-dihydrodiol) and cinnamic acid-dihydrodiol (CI-dihydrodiol) into 3-(2,3-dihydroxylphenyl)propanoic acid (DHPP) and 2,3-dihydroxicinnamic acid (DHCI), respectively.
Member: 3-phenylpropionate/cinnamic acid dioxygenase ferredoxin subunit, gene hcaC (b2540), UniProt P0ABW0
  Function: Part of the multicomponent 3-phenylpropionate dioxygenase, that converts 3-phenylpropionic acid (PP) and cinnamic acid (CI) into 3-phenylpropionate-dihydrodiol (PP-dihydrodiol) and cinnamic acid-dihydrodiol (CI-dihydrodiol), respectively. This protein seems to be a 2Fe-2S ferredoxin.
Member: 3-phenylpropionate/cinnamic acid dioxygenase ferredoxin--NAD(+) reductase component, gene hcaD (b2542), UniProt P77650, EC 1.18.1.3
  2 reduced [2Fe-2S]-[ferredoxin] + NAD(+) + H(+) = 2 oxidized [2Fe-2S]-[ferredoxin] + NADH [RHEA:16521]
  Cofactors: FAD
  Function: Part of the multicomponent 3-phenylpropionate dioxygenase, that converts 3-phenylpropionic acid (PP) and cinnamic acid (CI) into 3-phenylpropionate-dihydrodiol (PP-dihydrodiol) and cinnamic acid-dihydrodiol (CI-dihydrodiol), respectively.
Member: 3-phenylpropionate/cinnamic acid dioxygenase subunit alpha, gene hcaE (b2538), UniProt P0ABR5, EC 1.14.12.19
  3-phenylpropanoate + NADH + O2 + H(+) = 3-(cis-5,6-dihydroxycyclohexa-1,3-dien-1-yl)propanoate + NAD(+) [RHEA:20357]
  (E)-cinnamate + NADH + O2 + H(+) = (2E)-3-(cis-5,6-dihydroxycyclohexa-1,3-dien-1-yl)prop-2-enoate + NAD(+) [RHEA:25058]
  Cofactors: [2Fe-2S] cluster, Fe cation
Member: 3-phenylpropionate/cinnamic acid dioxygenase subunit beta, gene hcaF (b2539), UniProt Q47140, EC 1.14.12.19
  3-phenylpropanoate + NADH + O2 + H(+) = 3-(cis-5,6-dihydroxycyclohexa-1,3-dien-1-yl)propanoate + NAD(+) [RHEA:20357]
  (E)-cinnamate + NADH + O2 + H(+) = (2E)-3-(cis-5,6-dihydroxycyclohexa-1,3-dien-1-yl)prop-2-enoate + NAD(+) [RHEA:25058]
  Function: Part of the multicomponent 3-phenylpropionate dioxygenase. Converts 3-phenylpropionic acid (PP) and cinnamic acid (CI) into 3-phenylpropionate-dihydrodiol (PP-dihydrodiol) and cinnamic acid-dihydrodiol (CI-dihydrodiol), respectively.
Member: 3-(3-hydroxy-phenyl)propionate/3-hydroxycinnamic acid hydroxylase, gene mhpA (b0347), UniProt P77397, EC 1.14.13.127
  3-(3-hydroxyphenyl)propanoate + NADH + O2 + H(+) = 3-(2,3-dihydroxyphenyl)propanoate + NAD(+) + H2O [RHEA:24785]
  (2E)-3-(3-hydroxyphenyl)prop-2-enoate + NADH + O2 + H(+) = (2E)-3-(2,3-dihydroxyphenyl)prop-2-enoate + NAD(+) + H2O [RHEA:27846]
  Cofactors: FAD
Member: 2,3-dihydroxyphenylpropionate/2,3-dihydroxicinnamic acid 1,2-dioxygenase, gene mhpB (b0348), UniProt P0ABR9, EC 1.13.11.16
  3-(2,3-dihydroxyphenyl)propanoate + O2 = (2Z,4E)-2-hydroxy-6-oxonona-2,4-dienedioate + H(+) [RHEA:23840] PMID:8399388, PMID:8752345
  (2E)-3-(2,3-dihydroxyphenyl)prop-2-enoate + O2 = (2Z,4E,7E)-2-hydroxy-6-oxonona-2,4,7-trienedioate + H(+) [RHEA:25054]
  Function: Catalyzes the non-heme iron(II)-dependent oxidative cleavage of 2,3-dihydroxyphenylpropionic acid and 2,3-dihydroxicinnamic acid into 2-hydroxy-6-ketononadienedioate and 2-hydroxy-6-ketononatrienedioate, respectively.
Member: 2-hydroxy-6-oxononadienedioate/2-hydroxy-6-oxononatrienedioate hydrolase, gene mhpC (b0349), UniProt P77044, EC 3.7.1.14
  (2Z,4E)-2-hydroxy-6-oxonona-2,4-dienedioate + H2O = (2Z)-2-hydroxypenta-2,4-dienoate + succinate + H(+) [RHEA:34187] PMID:15663941
  (2Z,4E,7E)-2-hydroxy-6-oxonona-2,4,7-trienedioate + H2O = (2Z)-2-hydroxypenta-2,4-dienoate + fumarate + H(+) [RHEA:34191] PMID:15663941
  Evidence for the pathway: by sequence model
Member: 2-keto-4-pentenoate hydratase, gene mhpD (b0350), UniProt P77608, EC 4.2.1.80
  (S)-4-hydroxy-2-oxopentanoate = (2Z)-2-hydroxypenta-2,4-dienoate + H2O [RHEA:22580] PMID:9492273
  Cofactors: Mn(2+)
  Regulation: Inhibited by sodium oxalate.
  Function: Catalyzes the conversion of 2-hydroxypentadienoic acid (enolic form of 2-oxopent-4-enoate) to 4-hydroxy-2-ketopentanoic acid.
  Evidence for the pathway: curator inference (PMID:9492273)
Member: 4-hydroxy-2-oxovalerate aldolase, gene mhpE (b0352), UniProt P51020, EC 4.1.3.39
  (S)-4-hydroxy-2-oxopentanoate = acetaldehyde + pyruvate [RHEA:22624]
  Function: Catalyzes the retro-aldol cleavage of 4-hydroxy-2-oxopentanoate to pyruvate and acetaldehyde. Is involved in the meta-cleavage pathway for the degradation of 3-phenylpropanoate.
  Evidence for the pathway: by sequence model
Member: Acetaldehyde dehydrogenase, gene mhpF (b0351), UniProt P77580, EC 1.2.1.10
  acetaldehyde + NAD(+) + CoA = acetyl-CoA + NADH + H(+) [RHEA:23288]
  Evidence for the pathway: by sequence model

Pathway: 3-phenylpropanoate degradation (aromatic compound metabolism) in Escherichia coli (strain K12).
